A biochemical reaction

## Equation
5-Nitrosalicylate + Oxygen <=> 2-Oxo-3-(5-oxofuran-2-ylidene)propanoate + Nitrite

## Compounds
- Oxygen (C00007, O2)
- Nitrite (C00088, HNO2)
- 5-Nitrosalicylate (C19789, C7H5NO5)
- 2-Oxo-3-(5-oxofuran-2-ylidene)propanoate (C20366, C7H4O5)

## Substrate-product pairs
- 5-Nitrosalicylate / 2-Oxo-3-(5-oxofuran-2-ylidene)propanoate (RC03050)

The reaction described above: 5-nitrosalicylate:oxygen 1,2-oxidoreductase (recyclizing)
KEGG reaction R10109

## Enzymes
- 5-nitrosalicylate dioxygenase (EC 1.13.11.64)

## Comment
- two-step reaction (see R10110+R10111)

## Cross-references
- RHEA: 34230
